DRAM1 (Homo sapiens): relations recorded in Comparative Toxicogenomics Database
Gene-to-gene relations here were derived automatically, often by joining two papers through a shared chemical. They need not mean that one gene acts on the other.

DRAM1 has its expression controlled by CREBBP [PMID 33097607]; EP300 [PMID 33097607]; NOG [PMID 27188386]; TP53 [PMID 17982676, 30742880].
DRAM1 is affected by (-)-demecolcine [PMID 23649840]; (-)-epigallocatechin 3-gallate [PMID 22079256]; 17beta-estradiol [PMID 19619570, 21185374, 31614463]; 2,3,7,8-tetrachlorodibenzodioxine [PMID 19619570, 20106945, 21632981]; 5-aza-2'-deoxycytidine [PMID 23300844]; 5-fluorouracil [PMID 17982676]; Copper [PMID 24690739]; N(alpha)-methyl-L-tryptophan [PMID 31054353]; N-Nitrosopyrrolidine [PMID 32234424]; Resveratrol [PMID 23750556]; S-(1,2-dichlorovinyl)-L-cysteine [PMID 35811015]; Vincristine [PMID 23649840]; aflatoxin B1 [PMID 20106945, 21632981, 21641981, 27153756]; all-trans-retinoic acid [PMID 20488242, 21934132, 23724009, 23830798, 33167477]; arsenite(3-) [PMID 33097607]; benzo[a]pyrene [PMID 20106945, 21632981, 21871943, 27901495, 32234424]; benzo[a]pyrene diol epoxide I [PMID 26238291]; bis(2-ethylhexyl) phthalate [PMID 31163220]; bisphenol A [PMID 25181051, 29027980, 29275510, 30951980, 31601247]; cadmium atom [PMID 35301059]; carbamazepine [PMID 25979313]; cisplatin [PMID 23300844, 25450742, 27392435, 30871063]; cobalt dichloride [PMID 19320972]; crocidolite asbestos [PMID 25757056]; curcumin [PMID 21594647].
DRAM1 is affected by cyclosporin A [PMID 20106945]; disodium selenite [PMID 18175754]; disulfiram [PMID 24690739]; dorsomorphin [PMID 27188386]; doxorubicin [PMID 30031762]; entinostat [PMID 26272509, 27188386]; ethyl methanesulfonate [PMID 23649840]; formaldehyde [PMID 23649840]; lipopolysaccharide [PMID 27339419, 35811015]; methotrexate [PMID 21678067]; methyl methanesulfonate [PMID 23649840]; methylarsonous acid [PMID 22108045]; methylmercury chloride [PMID 23458150, 28001369]; nickel sulfate [PMID 22714537]; paracetamol [PMID 21420995, 22230336, 33387578]; phenylmercury acetate [PMID 26272509, 27188386]; potassium chromate [PMID 22079256]; quercetin [PMID 21632981]; quinolin-8-ol [PMID 21632981]; raloxifene hydrochloride [PMID 21185374]; silicon dioxide [PMID 25351596]; sulforaphane [PMID 31838189]; sunitinib [PMID 31533062]; testosterone [PMID 33359661]; trichostatin A [PMID 24935251].
DRAM1 is affected by tris(2-butoxyethyl) phosphate [PMID 29024780]; valproic acid [PMID 23179753, 24383497, 26272509, 27188386, 29154799]; vorinostat [PMID 27188386].